H3B-960
Type: synthetic organic

Targets:
WRN RecQ like helicase [WRN] (inhibitor, inhibition; pKi 7.5; human; PMID 37403936)
WRN RecQ like helicase [WRN] (inhibitor, inhibition; pIC50 7.7; human; PMID 37403936)